DNA Binding;DNA-Binding: sequence-specific;TF Binding: TF co-factor binding;TF Gene;TF PPI;Transactivation
Organism: Homo sapiens
Source: Lambert2018, tfcat annot

Members (5):
1. ASCL1, HOXB9, IKZF3, OLIG1, ZNF496